MNXR102909: Phospholipid: diacylglycerol acyltransferase (18:1(9Z))

Reaction: 1-octadec-9-enoyl-sn-glycerol 3-phosphate + Triacylglycerol (16:0/18:1(11Z)/18:1(9Z)) = 1,2-Diacyl-sn-glycerol (1-hexadecanoyl,2-(11Z)-octadecenoyl, 16:0/18:1(11Z)) + 1,2-di-(9Z)-octadecenoyl-sn-glycerol 3-phosphate
Not balanced or not checked.

The same reaction in each source database:
- BiGG PLDAGAT16018111Z1819Z4 (Phospholipid: diacylglycerol acyltransferase (18:1(9Z))): 1-octadec-9-enoyl-sn-glycerol 3-phosphate + Triacylglycerol (16:0/18:1(11Z)/18:1(9Z)) = 1,2-Diacyl-sn-glycerol (1-hexadecanoyl,2-(11Z)-octadecenoyl, 16:0/18:1(11Z)) + 1,2-di-(9Z)-octadecenoyl-sn-glycerol 3-phosphate
